macrolide antibiotic biosynthesis (BRENDA pathway; reactions matched in BKMS-react)

1. propanoyl-CoA + 6 (2S)-methylmalonyl-CoA + 6 NADPH + 6 H+ = 6-deoxyerythronolide B + 7 CoA + 6 CO2 + H2O + 6 NADP+
   enzyme: 6-deoxyerythronolide-B synthase (EC 2.3.1.94)
   note: EryA MegA   multi-step reaction; natural substrates, multi-step reaction
   ids: KEGG R00918; MetaCyc ERYTHRONOLIDE-SYNTHASE-RXN; BRENDA BR44097
2. malonyl-CoA + 5 (2S)-methylmalonyl-CoA + 5 NADPH + 5 H+ = 10-deoxymethynolide + 6 CoA + 6 CO2 + 5 NADP+ + 2 H2O
   enzyme: 10-deoxymethynolide synthase (EC 2.3.1.239)
   note: type I polyketide synthase,PikA1-3; natural substrates
   ids: KEGG R06458; MetaCyc RXN-15103; BRENDA BR51189
3. malonyl-CoA + 6 (2S)-methylmalonyl-CoA + 5 NADPH + 5 H+ = narbonolide + 7 CoA + 7 CO2 + 5 NADP+ + 2 H2O
   enzyme: narbonolide synthase (EC 2.3.1.240)
   note: type I polyketide synthase, PikA1-4; natural substrates
   ids: KEGG R06459; MetaCyc RXN-15105; BRENDA BR51190
4. dTDP-4-amino-4,6-dideoxy-alpha-D-glucose + 2-oxoglutarate = dTDP-4-dehydro-6-deoxy-alpha-D-glucose + L-glutamate
   enzyme: dTDP-4-amino-4,6-dideoxy-D-glucose transaminase (EC 2.6.1.33); dTDP-4-amino-4,6-dideoxy-alpha-D-glucopyranose transaminase (EC 2.6.1.B6)
   note: natural substrates
   ids: KEGG R02773; MetaCyc 2.6.1.33-RXN; SABIO-RK 2650; BRENDA BR47685
5. dTDP-3-amino-3,4,6-trideoxy-alpha-D-glucose + 2-oxoglutarate = dTDP-3-dehydro-4,6-deoxy-alpha-D-glucose + L-glutamate
   enzyme: dTDP-3-amino-3,4,6-trideoxy-alpha-D-glucose transaminase (EC 2.6.1.106)
   note: natural substrates
   ids: KEGG R06426; MetaCyc RXN-12768; BRENDA BR49904
6. dTTP + alpha-D-glucose 1-phosphate = diphosphate + dTDP-alpha-D-glucose
   enzyme: glucose-1-phosphate thymidylyltransferase (EC 2.7.7.24) [Escherichia coli K-12 rfbA, rffH; Bacillus subtilis subsp. subtilis str. 168 rmlA]; UTP-monosaccharide-1-phosphate uridylyltransferase (EC 2.7.7.64) [Arabidopsis thaliana USP]; UTP-glucose-1-phosphate uridylyltransferase (EC 2.7.7.9) [Homo sapiens UGP2; Mus musculus Ugp2; Saccharomyces cerevisiae S288C UGP1, YHL012W; Escherichia coli K-12 galF, galU; Arabidopsis thaliana GLCNAC1PUT2, UGP1, UGP2, UGP3; Bacillus subtilis subsp. subtilis str. 168 gtaB, yngB, ytdA]
   note: natural substrates
   ids: KEGG R02328; MetaCyc DTDPGLUCOSEPP-RXN; SABIO-RK 2281,8935; BRENDA BR47871,BS426212
7. 2 S-adenosyl-L-methionine + dTDP-3-amino-3,4,6-trideoxy-alpha-D-glucopyranose = 2 S-adenosyl-L-homocysteine + dTDP-3-dimethylamino-3,4,6-trideoxy-alpha-D-glucopyranose
   enzyme: dTDP-3-amino-3,4,6-trideoxy-alpha-D-glucopyranose N,N-dimethyltransferase (EC 2.1.1.234); dTDP-3-amino-3,6-dideoxy-alpha-D-glucopyranose N,N-dimethyltransferase (EC 2.1.1.235)
   note: natural substrates
   ids: KEGG R06427; MetaCyc RXN-12767; BRENDA BR49870
8. S-adenosyl-L-methionine + erythromycin C = S-adenosyl-L-homocysteine + erythromycin A
   enzyme: erythromycin 3''-O-methyltransferase (EC 2.1.1.254)
   note: EryG: O-methyltransferase; natural substrates
   ids: KEGG R05520; MetaCyc RXN-12923; BRENDA BR49887
9. dTDP-4-amino-4,6-dideoxy-alpha-D-glucopyranose + S-adenosyl-L-methionine + reduced acceptor = dTDP-3-dehydro-4,6-dideoxy-alpha-D-glucopyranose + NH3 + L-methionine + 5'-deoxyadenosine + acceptor
   enzyme: dTDP-4-amino-4,6-dideoxy-D-glucose ammonia-lyase (EC 4.3.1.30)
   note: radical SAM; The enzyme is involved in biosynthesis of TDP-D-desosamine. It contains an [4Fe-4S] cluster |CITS: [19746907]|. This enzyme is a member of the 'AdoMet radical' (radical SAM) family. The reaction starts by using an electron from the reduced form of the enzyme's [4Fe-4S] cluster to split S-adenosyl-L-methionine into methionine and the radical 5-deoxyadenosin-5'-yl.; natural substrates, generic
   ids: KEGG R08583; MetaCyc RXN-12769; BRENDA BR49954
10. S-adenosyl-L-methionine + erythromycin D = S-adenosyl-L-homocysteine + erythromycin B
   enzyme: erythromycin 3''-O-methyltransferase (EC 2.1.1.254)
   note: EryG: O-methyl transferase; natural substrates
   ids: KEGG R05532; MetaCyc RXN-12924; BRENDA BR50050
11. dTDP-D-desosamine + 3-alpha-L-mycarosylerythronolide B = dTDP + erythromycin D
   enzyme: 3-alpha-mycarosylerythronolide B desosaminyl transferase (EC 2.4.1.278)
   note: desosaminyltransferase, EryCIII+EryCII, MegCIII+MegCII; natural substrates
   ids: KEGG R05531; MetaCyc RXN-12808; BRENDA BR49893
12. dTDP-beta-L-mycarose + erythronolide B = dTDP + 3-alpha-L-mycarosylerythronolide B
   enzyme: erythronolide mycarosyltransferase (EC 2.4.1.328)
   note: natural substrates
   ids: KEGG R05530; MetaCyc RXN-12933; BRENDA BR50870
13. narbomycin + 2 reduced ferredoxin [iron-sulfur] cluster + 2 H+ + O2 = pikromycin + 2 oxidized ferredoxin [iron-sulfur] cluster + H2O
   enzyme: pikromycin synthase (EC 1.14.15.33)
   note: CYP107L1; natural substrates, generic, protein
   ids: KEGG R06464; MetaCyc RXN-15099; BRENDA BR50917
14. narbomycin + 2 reduced ferredoxin [iron-sulfur] cluster + 2 H+ + O2 = neopikromycin + 2 oxidized ferredoxin [iron-sulfur] cluster + H2O
   enzyme: pikromycin synthase (EC 1.14.15.33)
   note: natural substrates, generic, protein
   ids: MetaCyc RXN-15107; BRENDA BR50918
15. 10-deoxymethymycin + 2 reduced ferredoxin [iron-sulfur] cluster + 2 H+ + O2 = methymycin + 2 oxidized ferredoxin [iron-sulfur] cluster + H2O
   enzyme: pikromycin synthase (EC 1.14.15.33)
   note: CYP107L1; natural substrates, generic, protein
   ids: KEGG R06463; MetaCyc RXN-15100; BRENDA BR50920
16. 10-deoxymethymycin + 2 reduced ferredoxin [iron-sulfur] cluster + 2 H+ + O2 = neomethymycin + 2 oxidized ferredoxin [iron-sulfur] cluster + H2O
   enzyme: pikromycin synthase (EC 1.14.15.33)
   note: CYP107L1; natural substrates, generic, protein
   ids: KEGG R06462; MetaCyc RXN-15101; BRENDA BR50921
17. 6-deoxyerythronolide B + 2 reduced ferredoxin [iron-sulfur] cluster + 2 H+ + O2 = erythronolide B + 2 oxidized ferredoxin [iron-sulfur] cluster + H2O
   enzyme: 6-deoxyerythronolide B hydroxylase (EC 1.14.15.35)
   note: natural substrates, generic, protein
   ids: KEGG R05270; MetaCyc RXN-12918; BRENDA BR50927
18. 10-deoxymethymycin + 4 reduced ferredoxin [iron-sulfur] cluster + 4 H+ + 2 O2 = novamethymycin + 4 oxidized ferredoxin [iron-sulfur] cluster + 2 H2O
   enzyme: pikromycin synthase (EC 1.14.15.33)
   note: natural substrates, protein
   ids: BRENDA BR50922
19. TDP-3-dimethylamino-4,6-dideoxy-alpha-D-glucopyranose + narbonolide = dTDP + narbomycin
   enzyme: 10-deoxymethynolide desosaminyltransferase (EC 2.4.1.277)
   note: glycosyl transferase,DesVII; natural substrates
   ids: KEGG R06461; MetaCyc RXN-15102; BRENDA BS415775
20. dTDP-3-dimethylamino-3,4,6-trideoxy-alpha-D-glucopyranose + 10-deoxymethynolide = dTDP + 10-deoxymethymycin
   enzyme: 10-deoxymethynolide desosaminyltransferase (EC 2.4.1.277)
   note: glycosyl transferase,DesVII; natural substrates
   ids: KEGG R06460; MetaCyc RXN-12807; BRENDA BR49892
21. dTDP-alpha-D-glucose = dTDP-4-dehydro-6-deoxy-alpha-D-glucose + H2O
   enzyme: dTDP-glucose 4,6-dehydratase (EC 4.2.1.46) [Escherichia coli K-12 rfbB, rffG; Bacillus subtilis subsp. subtilis str. 168 rfbB]; UDP-glucose 4,6-dehydratase (EC 4.2.1.76) [Homo sapiens TGDS; Mus musculus Tgds; Arabidopsis thaliana RHM1, RHM2, RHM3]
   note: natural substrates
   ids: KEGG R06513; MetaCyc DTDPGLUCDEHYDRAT-RXN; SABIO-RK 2648,8948; BRENDA BR425
22. erythromycin B + NADPH + H+ + O2 = erythromycin A + NADP+ + H2O
   enzyme: erythromycin 12-hydroxylase (EC 1.14.13.154)
   note: The enzyme hydroxylates the C12 position of the macrolactone ring of erythromycin, converting |FRAME: CPD-13806| and |FRAME: CPD-13805| to |FRAME: CPD-13951| and |FRAME: CPD-13804|, respectively |CITS: [8416893]|.; natural substrates
   ids: KEGG R05521; MetaCyc RXN-12926; BRENDA BS416979
23. erythromycin D + NADPH + H+ + O2 = erythromycin C + NADP+ + H2O
   enzyme: erythromycin 12-hydroxylase (EC 1.14.13.154)
   note: natural substrates
   ids: KEGG R05522; MetaCyc RXN-12925; BRENDA BR49864
Gene names in square brackets are Swiss-Prot proteins with that EC number.